One subsystem of Curated model of A. baumannii ATCC 19606 (BioModels MODEL2406250008), a genome-scale metabolic model of Acinetobacter baumannii ATCC 19606 = CIP 70.34 = JCM 6841: 1 reaction and 8 genes.

reaction | equation | compartment | EC | gene rule | PMID
synthesis of dodecanoyl-[acyl-carrier protein] | Acetyl-[acyl-carrier protein] + 5 Malonyl-[acyl-carrier protein] + 10 NADPH => 10 NADP+ + Dodecanoyl-[acyl-carrier protein] + 5 CO2 + 5 Acyl-carrier protein | cytoplasm | 1.1.1.100, 1.3.1.9, 2.3.1.41, 2.3.1.180, 4.2.1.- | PROKKA_03462 and PROKKA_00604 and (PROKKA_03267 or PROKKA_02588 or PROKKA_02772 or PROKKA_00377) and PROKKA_00091 and PROKKA_02657 | -

Genes: PROKKA_03462, PROKKA_00604, PROKKA_03267, PROKKA_02588, PROKKA_02772, PROKKA_00377, PROKKA_00091, PROKKA_02657

Subsystem: Fatty acid biosynthesis (dodecanoic acid; c12:0)